Comparison of mixed acid pathway for glucose fermentation in native E
Metabolic evolution of energy-conserving pathways for succinate production in Escherichia coli. Xueli Zhang, et al. Proc Natl Acad Sci U S A. 2009 Dec 1;106(48):20180-20185. PMC2777959, Fig. 1

Comparison of mixed acid pathway for glucose fermentation in native E. coli and energy-conserving succinate production pathway in recombinant E. coli. (A) Mixed acid pathway: Phosphoenolpyruvate (PEP) is the primary source of energy for glucose uptake and phosphorylation. Succinate production is primarily determined by partitioning of carbon at the PEP node. In native E. coli, half of the pyruvate produced from PEP is used for this glucose uptake. The four solid stars indicate metabolic steps that have been blocked by constructed deletions. Dotted arrows indicate steps that are either nonfunctional or expected to have reduced carbon flow as a result of these deletions. Pyruvate (oval) is shown twice but represents a single metabolic pool. (B) Energy-conserving succinate production pathway: An acquired mutation in ptsI inactivating the PEP-dependent glucose uptake systems was functionally replaced by increased expression of the galP permease and glucokinase (glk). Additional mutations increased the expression of phosphoenolpyruvate carboxykinase (pck) sufficiently to make this enzyme the dominant route for carboxylation, increasing net production of ATP and increasing the pool of PEP available for succinate production. Bold solid arrows indicate the primary route for succinate production in KJ060 and related strains. Some intermediate steps in glycolysis have been omitted for clarity. G6P, glucose 6-phosphate; PEP, phosphoenolpyruvate.

Candidate Homo sapiens genes, from OCR of the figure and alias matching: HADH, MAP4K3, HPR, PAEP, WDTC1, PTER, PTCRA, MFAP1, GALP
